Pathway: fatty acid metabolism
Organism: Euglena gracilis

Class: Lipid metabolism

Member: Trans-2-enoyl-CoA reductase, gene TER, UniProt Q5EU90, EC 1.3.1.38, 1.3.1.44, 1.3.1.86
  a (2E)-enoyl-CoA + NADH + H(+) => a 2,3-saturated acyl-CoA + NAD(+) [RHEA:18177] PMID:15569691
  (2E)-butenoyl-CoA + NADH + H(+) => butanoyl-CoA + NAD(+) [RHEA:52572] PMID:15569691
  (2E)-hexenoyl-CoA + NADH + H(+) => hexanoyl-CoA + NAD(+) [RHEA:52576] PMID:15569691
  a (2E)-enoyl-CoA + NADPH + H(+) => a 2,3-saturated acyl-CoA + NADP(+) [RHEA:33763] PMID:15569691, PMID:30650145
  (2E)-butenoyl-CoA + NADPH + H(+) => butanoyl-CoA + NADP(+) [RHEA:27906] PMID:15569691, PMID:30650145
  (2E)-hexenoyl-CoA + NADPH + H(+) => hexanoyl-CoA + NADP(+) [RHEA:44956] PMID:15569691
  Location: Mitochondrion
  Function: Catalyzes reduction of trans-2-enoyl-CoA to acyl-CoA, an important step in the fatty acid biosynthesis pathway, which is performed in mitochondria under anaerobiosis. Preferably catalyzes the reduction of short chain length substrates such as crotonyl-CoA ((2E)-butenoyl-CoA) and (2E)-hexenoyl-CoA. Can use both NADH and NADPH as electron donor, with 2-3-fold higher specific activities for NADH relative to NADPH. Originally thought to contribute to wax ester production under anaerobic conditions (PubMed:15569691). Later shown to be dispensable for wax ester production under anaerobic conditions, but involved in the greening process (chlorophyll synthesis and/or chloroplast development) (PubMed:30650145).
  Evidence for the pathway: curator inference (PMID:15569691, PMID:30650145)
Member: Delta(8)-fatty-acid desaturase, gene efd1, UniProt Q9SWQ9, EC 1.14.19.4
  an (11Z,14Z)-icosadienoyl-containing glycerolipid + 2 Fe(II)-[cytochrome b5] + O2 + 2 H(+) => an (8Z,11Z,14Z)-icosatrienoyl-containing glycerolipid + 2 Fe(III)-[cytochrome b5] + 2 H2O [RHEA:46792] PMID:10328826
  an (11Z,14Z,17Z)-icosatrienoyl-containing glycerolipid + 2 Fe(II)-[cytochrome b5] + O2 + 2 H(+) => an (8Z,11Z,14Z,17Z)-eicosatetraenoyl-containing glycerolipid + 2 Fe(III)-[cytochrome b5] + 2 H2O [RHEA:46796] PMID:10328826
  an (11Z)-eicosenoyl-containing glycerolipid + 2 Fe(II)-[cytochrome b5] + O2 + 2 H(+) => a (8Z,11Z)-eicosadienoyl-containing glycerolipid + 2 Fe(III)-[cytochrome b5] + 2 H2O [RHEA:67660] PMID:10328826
  Cofactors: Fe cation
  Location: Membrane; Multi-pass membrane protein
  Evidence for the pathway: curator inference (PMID:10328826)
